# INCENP
Type: protein
Organism: Homo sapiens
Identifier: Q9NQS7
Protein name: Inner centromere protein

Curated causal relations that act on it:
- AURKA (Aurora kinase A) up-regulates the activity of INCENP by phosphorylation.
  Evidence (PMID 16824953; Drosophila melanogaster): INCENP is phosphorylated by Aurora B and activates the kinase in a positive feedback loop
- AURKB (Aurora kinase B) up-regulates INCENP by phosphorylation at Thr892 (KPRYHKRtSSAVWNS), Ser894 (RYHKRTSsAVWNSPP), Ser893 (PRYHKRTsSAVWNSP).
  Evidence (PMID 12925766; Homo sapiens): Human incenp was a substrate of aurora b and mass spectrometry identified three consecutive residues (threonine 893, serine 894, and serine 895) containing at least two phosphorylation sites.
- CDK1 (Cyclin-dependent kinase 1) up-regulates INCENP by phosphorylation at Thr412 (DTEIANStPNPKPAA).
  Evidence (PMID 16378098; Homo sapiens): Here, we report that cdk1 phosphorylates thr 59 and thr 388 on inner centromere protein (incenp), which regulates the localization and kinase activity of aurora-b from prophase to metaphase. The replacement of endogenous incenp with t388a resulted in the delay of progression from metaphase to anaphase.
- CHEK2 (Serine/threonine-protein kinase Chk2) up-regulates the activity of INCENP by phosphorylation at Ser91 (RRLSRRKsRSSQLSS).
  Evidence (PMID 33355621; Homo sapiens): Also, inhibition of Chk2 by Chk2 inhibitor II in cytokinesis after release of cells from a nocodazole-induced prometaphase block diminished INCENP localization to the midbody center in late midbodies (Fig. 1, M and N). In turn, active Chk2 phosphorylates human INCENP at the newly identified site Ser91 to promote INCENP binding to Mklp2, resulting in recruitment of the INCENP–Mklp2 complex to the midbody center through Mklp2's interaction with the midbody protein Cep55 to delay abscission.
- CIT (Citron Rho-interacting kinase) up-regulates the activity of INCENP by phosphorylation.
  Evidence (PMID 27009191; Homo sapiens): Figure 5.CIT-K phosphorylates INCENP. (a) Schematic diagram of INCENP structure illustrating the phosphorylated sites identified by MS.